Metabolic pathway of glycerol conversion ()
Genetically Engineered Strains: Application and Advances for 1,3-Propanediol Production from Glycerol. Miaomiao Yang, et al. Food Technol Biotechnol. 2018 Mar;56(1):3-15. PMC5956275, F1
